iZ_1308: Cysteine Metabolism
Organism: Escherichia coli O157:H7 str. EDL933
14 reactions and 25 genes.

- Cys Gly + H2O -> L-Cysteine + Glycine in the cytosol. Alanyl aminopeptidase (cys-gly) (EC 3.4.11.2, 3.4.13.18, 3.4.11.23, 3.4.11.1, 3.4.13.-), encoded by pepD [Z0298] or pepN [Z1280] or pepA [Z5872] or pepB [Z3790].
- L-Cysteine + H2O -> Hydrogen sulfide + Ammonium + Pyruvate in the cytosol. Cysteine Desulfhydrase (EC 4.4.1.28, 4.4.1.8, 4.4.1.1), encoded by tnaA [Z5203] or metC [Z4361].
- O-Acetyl-L-serine + Hydrogen sulfide -> Acetate + L-Cysteine + H+ in the cytosol. Cysteine synthase (EC 2.5.1.47, 2.5.1.65), encoded by cysK [Z3680] or cysM [Z3686].
- D-Cysteine + H2O -> Hydrogen sulfide + Ammonium + Pyruvate in the cytosol. D-cysteine desulfhydrase (EC 4.4.1.15), encoded by yedO [Z3008].
- 3-Sulfino-L-alanine + 2 H+ -> L-Alanine + Sulfur dioxide in the cytosol. L-cysteine sulfinic acid desulfurase (EC 4.1.1.12, 4.4.1.1), encoded by Z4127.
- Hydrogen cyanide + Mercaptopyruvate -> H+ + Pyruvate + Thiocyanate in the cytosol. 3-mercaptopyruvate sulfurtransferase (EC 2.8.1.2), encoded by sseA [Z3788].
- 2 Reduced glutathione + S-Sulfo-L-cysteine -> L-Cysteine + Oxidized glutathione + H+ + Sulfite in the cytosol. S-sulfo-L-cysteine sulfite lyase, no gene assigned.
- 5 H+ + 3 Nicotinamide adenine dinucleotide phosphate - reduced + Sulfite -> 3 H2O + Hydrogen sulfide + 3 Nicotinamide adenine dinucleotide phosphate in the cytosol. Sulfite reductase (NADPH2) (EC 1.8.1.2), encoded by cysI [Z4073] and cysJ [Z4074].
- ATP + GTP + H2O + Sulfate -> Adenosine 5'-phosphosulfate + GDP + Phosphate + Diphosphate in the cytosol. Sulfate adenyltransferase (EC 2.7.7.4), encoded by cysN [Z4059] and cysD [Z4060].
- Adenosine 5'-phosphosulfate + ATP -> ADP + H+ + 3'-Phosphoadenylyl sulfate in the cytosol. Adenylyl-sulfate kinase (EC 2.7.1.25), encoded by cysC [Z4058].
- 3'-Phosphoadenylyl sulfate + Reduced thioredoxin -> 2 H+ + Adenosine 3',5'-bisphosphate + Sulfite + Oxidized thioredoxin in the cytosol. Phosphoadenylyl-sulfate reductase (thioredoxin) (EC 1.8.4.8), encoded by (cysH [Z4072] and trxC [Z3867]) or (cysH [Z4072] and trxA [Z5291]).
- H2O + Adenosine 3',5'-bisphosphate -> AMP + Phosphate in the cytosol. 3',5'-bisphosphate nucleotidase (EC 3.1.3.7, 3.1.3.97), encoded by cysQ [Z5825].
- Glutaredoxin (reduced) + 3'-Phosphoadenylyl sulfate -> Glutaredoxin (oxidized) + 2 H+ + Adenosine 3',5'-bisphosphate + Sulfite in the cytosol. Phosphoadenylyl-sulfate reductase (glutaredoxin) (EC 1.8.4.8), encoded by (cysH [Z4072] and grxA [Z1076]) or (cysH [Z4072] and grxB [Z1701]) or (cysH [Z4072] and ydhD [Z2676]) or (cysH [Z4072] and grxC [Z5037]).
- Acetyl-CoA + L-Serine <-> O-Acetyl-L-serine + Coenzyme A in the cytosol. Serine O-acetyltransferase (EC 2.3.1.30), encoded by cysE [Z5034].

Genes: cysC, cysQ, pepD, pepN, pepA, pepB, yedO, tnaA, metC, cysK, cysM, Z4127, sseA, cysH, trxC, trxA, grxA, grxB, ydhD, grxC, cysN, cysD, cysE, cysI, cysJ